Organism: Rhodopseudomonas palustris (strain ATCC BAA-98 / CGA009)

Member: Phosphomethylpyrimidine synthase, gene thiC (RPA3577), UniProt P61427, EC 4.1.99.17
  5-amino-1-(5-phospho-beta-D-ribosyl)imidazole + S-adenosyl-L-methionine = 4-amino-2-methyl-5-(phosphooxymethyl)pyrimidine + CO + 5'-deoxyadenosine + formate + L-methionine + 3 H(+) [RHEA:24840]
  Cofactors: [4Fe-4S] cluster
  Function: Catalyzes the synthesis of the hydroxymethylpyrimidine phosphate (HMP-P) moiety of thiamine from aminoimidazole ribotide (AIR) in a radical S-adenosyl-L-methionine (SAM)-dependent reaction.
  Evidence for the pathway: by sequence model
Member: Thiazole synthase, gene thiG (RPA3575), UniProt Q6N3W7, EC 2.8.1.10
  [ThiS sulfur-carrier protein]-C-terminal-Gly-aminoethanethioate + 2-iminoacetate + 1-deoxy-D-xylulose 5-phosphate = [ThiS sulfur-carrier protein]-C-terminal Gly-Gly + 2-[(2R,5Z)-2-carboxy-4-methylthiazol-5(2H)-ylidene]ethyl phosphate + 2 H2O + H(+) [RHEA:26297]
  Location: Cytoplasm
  Evidence for the pathway: by sequence model

Pathway: thiamine diphosphate biosynthesis (cofactor biosynthesis) in Rhodopseudomonas palustris (strain ATCC BAA-98 / CGA009).
